Complex: DNA mismatch repair MutSbeta complex
Organism: Mus musculus
Complex Portal accession: CPX-78
Also called: DNA lesion recognition complex MutSbeta; MutS heterodimer
Assembly: Heterodimer

Mismatch repair complex, involved in the recognition and repair of base-base and small insertion/deletion mismatches that appear as a consequence of DNA polymerase errors during DNA synthesis. MutSbeta recognises insertions or deletions of more than 2 nucleotides. Also required for the mutagenic expansion of trinucleotide repeats.

Properties: The N-terminal domains of both subunits bind DNA. Binding to normal DNA induces conformational changes in the DNA-binding domains and ATP hydrolysis, put the protein-DNA association is not stable. Binding to a mismatched DNA which can bend, leads to stable association of MSH3 with DNA and and inhibition of its ATP activity. When MSH3 is bound to mismatched DNA and MSH2 to ATP, the complex can recruit MutLalpha and initiate the repair process.

Gene Ontology: magnesium ion binding (GO:0000287); mismatched DNA binding (GO:0030983); mismatch repair (GO:0006298); MutSbeta complex (GO:0032302); DNA-dependent ATPase activity (GO:0008094); ATP binding (GO:0005524)

Components:
Msh3 (DNA mismatch repair protein Msh3, UniProt P13705), 1 copy
Msh2 (DNA mismatch repair protein Msh2, UniProt P43247), 1 copy

Evidence: biological system reconstruction evidence based on orthology evidence used in manual assertion (ECO:0005544)